Drug: Dibucaine hydrochloride (JP18/USP)
KEGG drug D02220
Also called: Nupercaine hydrochloride (TN); Percamin (TN)

Properties:
  Formula: C20H29N3O2. HCl
  Exact mass: 379.2027
  Mol weight: 379.92

Efficacy:
  Anesthetic (local)

Targets:
  SCN1A
  SCN2A
  SCN3A
  SCN4A
  SCN5A
  SCN8A
  SCN9A
  SCN10A
  SCN11A

Pathways of the targets:
  Dopaminergic synapse (hsa04728)

Class:
  Neuropsychiatric agent
  DG02030  Anesthetics
  DG01675  Local anesthetic
  DG01673  Amide type local anesthetic

Classification:
  Anatomical Therapeutic Chemical (ATC) classification > C CARDIOVASCULAR SYSTEM > C05 VASOPROTECTIVES > C05A AGENTS FOR TREATMENT OF HEMORRHOIDS AND ANAL FISSURES FOR TOPICAL USE > C05AD Local anesthetics > C05AD04 Cinchocaine
  Anatomical Therapeutic Chemical (ATC) classification > D DERMATOLOGICALS > D04 ANTIPRURITICS, INCL. ANTIHISTAMINES, ANESTHETICS, ETC. > D04A ANTIPRURITICS, INCL. ANTIHISTAMINES, ANESTHETICS, ETC. > D04AB Anesthetics for topical use > D04AB02 Cinchocaine
  Anatomical Therapeutic Chemical (ATC) classification > N NERVOUS SYSTEM > N01 ANESTHETICS > N01B ANESTHETICS, LOCAL > N01BB Amides > N01BB06 Cinchocaine
  Anatomical Therapeutic Chemical (ATC) classification > S SENSORY ORGANS > S01 OPHTHALMOLOGICALS > S01H LOCAL ANESTHETICS > S01HA Local anesthetics > S01HA06 Cinchocaine
  Anatomical Therapeutic Chemical (ATC) classification > S SENSORY ORGANS > S02 OTOLOGICALS > S02D OTHER OTOLOGICALS > S02DA Analgesics and anesthetics > S02DA04 Cinchocaine
  Classification of Japanese OTC drugs > Agents for  urogenital organs and anus > 30 Hemorrhoid drugs for external use
  Classification of Japanese OTC drugs > Agents for integumentary system > 57 Analgesic, antipruritic, astringent, and anti-inflammatory remedies (incl. gel patches)
  Classification of Japanese OTC drugs > Agents for dental and stomatological use > 75 Toothache and pyorrhea remedies
  Risk category of Japanese OTC drugs > Second-class OTC drugs > Inorganic and organic chemicals > Dibucaine
  Drug groups > Neuropsychiatric agent > DG02030  Anesthetics > DG01675  Local anesthetic > DG01673  Amide type local anesthetic > DG00297  Dibucaine
  Target-based classification of drugs > Ion channels > Voltage-gated ion channels > Sodium channels > SCN1A
  Target-based classification of drugs > Ion channels > Voltage-gated ion channels > Sodium channels > SCN2A
  Target-based classification of drugs > Ion channels > Voltage-gated ion channels > Sodium channels > SCN3A
  Target-based classification of drugs > Ion channels > Voltage-gated ion channels > Sodium channels > SCN4A
  Target-based classification of drugs > Ion channels > Voltage-gated ion channels > Sodium channels > SCN5A
  Target-based classification of drugs > Ion channels > Voltage-gated ion channels > Sodium channels > SCN8A
  Target-based classification of drugs > Ion channels > Voltage-gated ion channels > Sodium channels > SCN9A
  Target-based classification of drugs > Ion channels > Voltage-gated ion channels > Sodium channels > SCN10A
  Target-based classification of drugs > Ion channels > Voltage-gated ion channels > Sodium channels > SCN11A
  Drugs listed in the Japanese Pharmacopoeia > Chemicals

Comment:
  ATC code: C05AD04 D04AB02 N01BB06 S01HA06 S02DA04
  Chemical structure group: DG00297
  Product (mixture): D04022<JP> D04699<JP> D04816<JP> D04844<JP>

Cross-references:
  CAS: 61-12-1
  PubChem: 7849279
  LigandBox: D02220
  NIKKAJI: J98.202D
